Dianhydrogalactitol
Danio rerio, Comparative Toxicogenomics Database, MeSH D003961

Dianhydrogalactitol results in decreased expression of mRNA:
- fgf2, fgfr1a, kdr, vegfaa (PMID 28525947)

Effects on cell and tissue processes:
- Dianhydrogalactitol results in decreased angiogenesis, in Embryo, Nonmammalian, Blood Vessels (PMID 28525947)
